Organism: Homo sapiens
Location: Membrane; Multi-pass membrane protein
General function: Involved in transporter activity
Specific function: Forms a water-specific channel that provides the plasma membranes of red cells and kidney proximal tubules with high permeability to water, thereby permitting water to move in the direction of an osmotic gradient
Domains: MIP (PF00230)

## Associated metabolites
Water; Acetazolamide (PMID 12147198, 12830709, 14704128, 14753499, 15169637)

## Pathways
Amiloride Action Pathway (SMP00133); Bendroflumethiazide Action Pathway (SMP00090); Blue diaper syndrome (SMP00583); Bumetanide Action Pathway (SMP00088); Chlorothiazide Action Pathway (SMP00078); Chlorthalidone Action Pathway (SMP00122); Cyclothiazide Action Pathway (SMP00103); Cystinuria (SMP00723); Eplerenone Action Pathway (SMP00135); Ethacrynic Acid Action Pathway (SMP00097); Furosemide Action Pathway (SMP00115); Glucose Transporter Defect (SGLT2) (SMP00184); Hartnup Disorder (SMP00189); Hydrochlorothiazide Action Pathway (SMP00100); Hydroflumethiazide Action Pathway (SMP00108); Iminoglycinuria (SMP00193); Indapamide Action Pathway (SMP00110); Kidney Function (SMP00483); Lysinuric Protein Intolerance (SMP00197); Lysinuric protein intolerance (LPI) (SMP00585); Methyclothiazide Action Pathway (SMP00081); Metolazone Action Pathway (SMP00105); Polythiazide Action Pathway (SMP00080); Quinethazone Action Pathway (SMP00091); Spironolactone Action Pathway (SMP00134); Torsemide Action Pathway (SMP00118); Triamterene Action Pathway (SMP00132); Trichlormethiazide Action Pathway (SMP00121)

## Gene Ontology
Component: integral to membrane; cell part; intrinsic to membrane; membrane part; membrane
Function: transporter activity
Process: transport; establishment of localization; transmembrane transport

## References
PMID 15489334, PMID 18691976, PMID 12853948, PMID 19054851, PMID 1722319, PMID 8340403, PMID 8703970, PMID 7517253, PMID 2007592, PMID 1373524, PMID 7677994, PMID 7507481, PMID 7518771, PMID 9177353, PMID 11034202, PMID 11532455, PMID 11171962, PMID 7521882, PMID 7521540

Protein: Aquaporin-1 (gene AQP1, UniProt P29972, HMDBP10782, locus 7p14); also called AQP-1, Aquaporin-CHIP, Urine water channel, Water channel protein for red blood cells and kidney proximal tubule